# class a rhodopsin aminergic dopamine
Organism: Homo sapiens
Source: GPCRdb, functional category of intercellular communication
Parent category: receptor

Members (5):
- DRD1, DRD2, DRD3, DRD4, DRD5